Possible Homo sapiens genes, matched automatically to the figure's text: CDKL5, MTOR

Caption: Loss of CDKL5 in glutamatergic or GABAergic neurons perturbs expression of components of mTOR pathway and synaptic markers in a neuron-type specific manner.
Paper: Neuron type-specific loss of CDKL5 leads to alterations in mTOR signaling and synaptic markers. Ethan Schroeder, et al. Mol Neurobiol. ;56(6):4151-4162. PMC6447488, F8
Pathway figure: Neuron type-specific loss of CDKL5 leads to alterations in mTOR signaling and synaptic markers
